Ergot alkaloid biosynthesis in Cladobotryum sp

Class: Alkaloid biosynthesis

Member: Aldehyde reductase FrzD, gene FrzD, UniProt A0A7T8F1M9, EC 1.3.1.-
  (1S,4S)-4-[(4-hydroxyphenyl)methyl]-2,5-diazaspiro[bicyclo[3.2.1]octane-6,1'-cyclohexane]-2',5'-dien-4'-one + 2 NADPH + 2 H(+) => (1S,4S)-4-[(4-hydroxyphenyl)methyl]-2,5-diazaspiro[bicyclo[3.2.1]octane-6,1'-cyclohexan]-4'-one + 2 NADP(+) [RHEA:83583] PMID:33372776
  Cofactors: FMN
  Function: Aldehyde reductase; part of the gene cluster that mediates the biosynthesis of the alkaloid (-)-FR901483, a potent immunosuppressant that shows efficacy in animal models and a probable inhibitor of purine nucleotide biosynthesis by targeting phosphoribosylpyrophosphate amidotransferase (PPAT) (PubMed:33372776). Within the pathway, FrzD reduces the dienone portion of the pathway intermediates to cyclohexanone (PubMed:33372776). The biosynthesis of (-)-FR901483 starts with the condensation of two L-tyrosines to yield (S,S)-dityrosyl-piperazine. This process occurs in 3 steps with the non-canonical nonribosomal peptide synthetase FrzA catalyzing the reduction of L-tyrosine into L-tyrosinal, the spontaneous condensation of 2 L-tyrosinal units, and the subsequent reduction by the NmrA-like family domain-containing oxidoreductase FrzB. The cytochrome P450 monooxygenase FrzC then performs coupling between N10 and C1' to morph the piperazine into a 1,4-diazabicyclo[3.2.1]octane spiro-fused to a 2,5-cyclohexadienone. The dienone portion is further reduced to cyclohexanone by the flavin-dependent reductase FrzD. The methyltranserases (MTs) FrzE and FrzF are then involved in the methylation at the C10' amine and the C4 phenolic oxygen, respectively. The order of the two MTs appear to be interchangeable. Cleavage of the C9-N10' bond by the dioxygenase FrzG then leads to formation of a conjugated iminium. In addition to the oxidation of C9, an additional dehydrogenation between C7 and C8 can occur to give a likely shunt product. The next biosynthetic step is the intramolecular aldol condensation catalyzed by the newly identified aldolase FrzH to yield an aza-tricyclic product with the formation of a C9-C3' bond (PubMed:33372776). The short-chain dehydrogenase/reductase FrzI then produces dephospho-(-)-FR901483 that is phosphorylated at C4'-OH into (-)-FR901483 by the phosphotransferase FrzJ (PubMed:33372776). The only unassigned enzyme in the cluster is the second cytochrome P450 monooxygenase FrzL (PubMed:33372776).
  Evidence for the pathway: experimental (PMID:33372776)
